Candidate Homo sapiens genes, from OCR of the figure and alias matching: TLR2, TLR8, TLR9, TLR7, NOD2, CCL2

Caption: Model of immune detection, inflammatory signaling and intracellular fate of MVs produced by Gram‐positive bacteria. MVs produced by Gram‐positive bacteria can interact with PRRs expressed on the surface of epithelial cells. Interaction of S. aureus MVs with epithelial cells results in the activation of TLR2 located at the host cell surface. Furthermore, upon entry into host epithelial cells, MV‐associated RNA, DNA and peptidoglycan cargo is detected by the endosomal PRRs TLR7, 8 and 9, and the cytoplasmic receptor NOD2, respectively. Activation of surface and cytoplasmic host PRRs by MV‐associated cargo results in the activation of NF‐κB and the production and release of pro‐inflammatory cytokines and chemokines to facilitate pathogenesis in the host. Furthermore, intracellular detection of MVs leads to their sequestration into autophagosomes and their subsequent degradation via the host cellular degradation pathway of autophagy to enable clearance of MVs from host cells.
Paper: Staphylococcus aureus membrane vesicles contain immunostimulatory DNA, RNA and peptidoglycan that activate innate immune receptors and induce autophagy. Natalie J. Bitto, et al. J Extracell Vesicles. 2021 Apr;10(6):e12080. PMC8015888, F8
Pathway figure: Immune detection, inflammatory signaling and intracellular fate of MVs produced by Gram‐positive bacteria
